Tpsb2 (MGI:MGI:96942)
Organism: Mus musculus
Type: Gene Ontology causal activity model

Annotated activities:
- Tpsb2 has heparin binding [PMID 11533057]
- Tpsb2 acts causally upstream of or within inflammatory response [PMID 11533057]
- Tpsb2 has peptidase activity [PMID 11533057]
- Tpsb2 has peptidase activity; occurs in mast cell [PMID 23624557]
- Tpsb2 has protein binding; input Tpsb2 [PMID 11533057]
Other statements:
- Tpsb2 (located in extracellular region) [PMID 11533057]